MNXR160638: Metabolism (Formation/Degradation) of PheAsnMet

Reaction: L-asparagine (MNXM1107821) + L-methionine (MNXM738804) + L-phenylalanine (MNXM741664) = Phenylalanyl-Asparaginyl-Methionine (MNXM744831) + 2 H2O (WATER)
Mass and charge balanced.
Compounds:
- L-asparagine (MNXM1107821; chebi:58048), C4H8N2O3, charge 0, SMILES NC(=O)C[C@H]([NH3+])C(=O)[O-]
- L-methionine (MNXM738804; chebi:57844), C5H11NO2S, charge 0, SMILES CSCC[C@H]([NH3+])C(=O)[O-]
- L-phenylalanine (MNXM741664; chebi:58095), C9H11NO2, charge 0, SMILES [NH3+][C@@H](CC1=CC=CC=C1)C(=O)[O-]
- Phenylalanyl-Asparaginyl-Methionine (MNXM744831; biggM:pheasnmet), C18H26N4O5S, charge 0, SMILES CSCC[C@@H](NC(=O)[C@H](CC(N)=O)NC(=O)[C@H](N)CC1=CC=CC=C1)C(=O)O
- H2O (WATER; mnx:WATER), H2O, charge 0, SMILES [H]O[H]

The same reaction in each source database:
- BiGG PHEASNMETr (Metabolism (Formation/Degradation) of PheAsnMet): L-Asparagine + L-Methionine + L-Phenylalanine = 2 H2O H2O + Phenylalanyl-Asparaginyl-Methionine
- VMH PHEASNMETr: 2 Water + Phenylalanyl-Asparaginyl-Methionine => L-asparagine + L-methionine + L-phenylalanine
